Pathway figure: Multivesicular bodies (MVBs) and extracellular vesicles (EVs) in amyloid precursor protein (APP) processing
Paper: Extracellular Vesicles in Alzheimer’s and Parkinson’s Disease: Small Entities with Large Consequences. Charysse Vandendriessche, et al. Cells. 2020 Nov;9(11):2485. PMC7696752, F1
Candidate Homo sapiens genes, from OCR of the figure and alias matching: APP, NFIC

Caption: The role of multivesicular bodies (MVBs) and extracellular vesicles (EVs) in amyloid precursor protein (APP) processing. APP is synthesized in the endoplasmic reticulum (ER) and subsequently transported through the Golgi compartment to early endosomes (1) or the plasma membrane (2), where it can be cleaved by α-secretase in the non-amyloidogenic pathway. This cleavage leads to the formation of soluble APP α (sAPPα) and the α-C-terminal fragment (α-CTF or C83). Alternatively, APP can be re-internalized in endosomes (3) where the amyloidogenic cleavage by β-secretase preferentially occurs. Thereby, sAPPβ and β-CTF (C99) are generated. The formation of the APP intracellular domain (AICD) and either the P3 fragment or the amyloid β (Aβ) peptide from α- and β-CTF, respectively, requires cleavage by the γ-secretase complex. Early endosomes recycle to the plasma membrane (4), undergo retrograde transport to the trans-Golgi network (5) or mature into late endosomes/MVBs (6). The latter either fuse with lysosomes (7) or with the plasma membrane (8), resulting in the extracellular release of their intraluminal vesicles (ILVs) as EVs. Several products of the APP processing pathway have been localized to MVBs (i.e., APP itself; α- and β- CTF; AICD; Aβ) and EVs (i.e., APP itself; α- and β- CTF; Aβ; α-, β- and components of the γ-secretase complex), whereby Aβ can be localized both on the inside and on the surface of EVs. Figure created with BioRender.
